cholesteryl palmitate (Homo sapiens): relations recorded in Recon X
The pairs below are inferred automatically from reactions and complexes. Any citations are for those, not for the pair itself.

cholesteryl palmitate is produced from cholesterol [PMID 2760547, 7822296, 9242919]; palmitoyl-CoA(4-) [PMID 2760547, 7822296, 9242919].
cholesteryl palmitate is used to produce cholesterol [PMID 8112342, 11230747]; hexadecanoic acid [PMID 8112342, 11230747].